Pathway: Biosynthesis of secondary metabolites (part 10 of 29)
KEGG reference pathway map01110

dTDP-L-megosamine biosynthesis (module M00800):
3. dTDP-3-amino-2,3,6-trideoxy-4-keto-D-glucose <=> dTDP-3-N,N-dimethylamino-2,3,6-trideoxy-4-keto-D-glucose. Reaction R11045: 2 S-Adenosyl-L-methionine + dTDP-3-amino-2,3,6-trideoxy-4-keto-D-glucose <=> 2 S-Adenosyl-L-homocysteine + dTDP-3-N,N-dimethylamino-2,3,6-trideoxy-4-keto-D-glucose [EC 2.1.1.-]. Catalysed by dTDP-3-amino-2,3,6-trideoxy-4-keto-D-glucose/dTDP-3-amino-3,4,6-trideoxy-alpha-D-glucopyranose N,N-dimethyltransferase (megDIII, K13326).
4. Reaction R11046: dTDP-3-N,N-dimethylamino-2,3,6-trideoxy-4-keto-D-glucose <=> dTDP-3-N,N-dimethylamino-4-oxo-2,3,6-trideoxy-L-allose [EC 5.1.3.-]. Catalysed by 5-epimerase (evaD, eryBVII, K16438).
5. Reaction R11047: dTDP-3-N,N-dimethylamino-4-oxo-2,3,6-trideoxy-L-allose <=> dTDP-L-megosamine. Catalysed by dTDP-4-keto-6-deoxyhexose 4-ketoreductase (megDV, K13322).

Violacein biosynthesis, tryptophan => violacein (module M00808):
1. L-Tryptophan <=> IPA imine. Reaction R11119 (staO, vioA), as in step 1 of module M00805.
2. IPA imine <=> Protodeoxyviolaceinic acid. Reaction R11131: 2 IPA imine <=> Protodeoxyviolaceinic acid. Catalysed by violacein biosynthesis protein VioB (vioB, K20087); violacein biosynthesis protein VioE (vioE, K20088).
3. Protodeoxyviolaceinic acid <=> Protoviolaceinic acid. Reaction R11134: Protodeoxyviolaceinic acid + NADPH + Oxygen + H+ <=> Protoviolaceinic acid + NADP+ + H2O [EC 1.14.13.217]. Catalysed by protodeoxyviolaceinate monooxygenase (vioD, K20089).
4. Protoviolaceinic acid <=> Violaceinic acid. Reaction R11135: Protoviolaceinic acid + Oxygen + NADPH + H+ <=> Violaceinic acid + NADP+ + H2O [EC 1.14.13.224]. Catalysed by violacein synthase (vioC, K20090).
5. Violaceinic acid => Violacein. Reaction R11136: Violaceinic acid + Oxygen <=> Violacein + CO2 + H2O. Non-enzymatic.

Fumiquinazoline biosynthesis, tryptophan + alanine + anthranilate => fumiquinazoline (module M00901):
1. L-Tryptophan + Anthranilate + L-Alanine <=> Fumiquinazoline F. Reaction R12417: Anthranilate + L-Tryptophan + L-Alanine + 3 ATP <=> Fumiquinazoline F + 3 AMP + 3 Diphosphate + H2O [EC 6.3.2.-]. Catalysed by fumiquinazoline F synthetase (FMQA, K23665).
2. Fumiquinazoline F <=> Fumiquinazoline F-indoline-2',3'-diol. Reaction R12418: Fumiquinazoline F + 3 [Reduced NADPH---hemoprotein reductase] + 2 Oxygen <=> Fumiquinazoline F-indoline-2',3'-diol + 3 [Oxidized NADPH---hemoprotein reductase] + 2 H2O [EC 1.14.14.-]. Catalysed by fumiquinazoline F monooxygenase (FMQB, K23666).
3. Fumiquinazoline F-indoline-2',3'-diol <=> Fumiquinazoline A. Reaction R12419: Fumiquinazoline F-indoline-2',3'-diol + L-Alanine + ATP <=> Fumiquinazoline A + AMP + Diphosphate + H2O [EC 6.3.2.-]. Catalysed by fumiquinazoline A synthase (FMQC, K23667).
4. Fumiquinazoline A <=> Fumiquinazoline C. Reaction R12420: Fumiquinazoline A + Oxygen <=> Fumiquinazoline C + Hydrogen peroxide [EC 1.5.3.-]. Catalysed by fumiquinazoline A oxidase (FMQD, K23668).
5. Reaction R12421: Fumiquinazoline C <=> Fumiquinazoline D. Non-enzymatic.

Dapdiamides biosynthesis, L-2,3-diaminopropanoate => dapdiamide A/B/C (module M00904):
1. L-2,3-Diaminopropanoate <=> N3-Fumaroyl-L-2,3-diaminopropanoate. Reaction R10940: ATP + Fumarate + L-2,3-Diaminopropanoate <=> AMP + Diphosphate + N3-Fumaroyl-L-2,3-diaminopropanoate [EC 6.3.2.46]. Catalysed by fumarate---(S)-2,3-diaminopropanoate ligase (ddaG, K22113).
2. N3-Fumaroyl-L-2,3-diaminopropanoate <=> 3-{[(2E)-4-Amino-4-oxobut-2-enoyl]amino}-L-alanine. Reaction R12352: N3-Fumaroyl-L-2,3-diaminopropanoate + L-Glutamine + ATP + H2O <=> 3-{[(2E)-4-Amino-4-oxobut-2-enoyl]amino}-L-alanine + L-Glutamate + AMP + Diphosphate [EC 6.3.5.-]. Catalysed by N-3-fumaroyl-(S)-2,3-diaminopropanoate amidotransferase (ddaH, K01957).
3. 3-{[(2E)-4-Amino-4-oxobut-2-enoyl]amino}-L-alanine => Dapdiamide A. Reaction R10942: ATP + 3-{[(2E)-4-Amino-4-oxobut-2-enoyl]amino}-L-alanine + L-Valine <=> ADP + Orthophosphate + Dapdiamide A [EC 6.3.2.47]. Catalysed by dapdiamide synthase (ddaF, K22114).
4. From the product of step 2: 3-{[(2E)-4-Amino-4-oxobut-2-enoyl]amino}-L-alanine => Dapdiamide B. Reaction R10943: ATP + 3-{[(2E)-4-Amino-4-oxobut-2-enoyl]amino}-L-alanine + L-Isoleucine <=> ADP + Orthophosphate + Dapdiamide B [EC 6.3.2.47]. Catalysed by dapdiamide synthase (ddaF, K22114).
5. From the product of step 2: 3-{[(2E)-4-Amino-4-oxobut-2-enoyl]amino}-L-alanine => Dapdiamide C. Reaction R10944: ATP + 3-{[(2E)-4-Amino-4-oxobut-2-enoyl]amino}-L-alanine + L-Leucine <=> ADP + Orthophosphate + Dapdiamide C [EC 6.3.2.47]. Catalysed by dapdiamide synthase (ddaF, K22114).

Reticuline biosynthesis, dopamine + 4HPAA => (S)-reticuline (module M00943):
1. 4-Hydroxyphenylacetaldehyde + Dopamine <=> (S)-Norcoclaurine. Reaction R04305: 4-Hydroxyphenylacetaldehyde + Dopamine <=> (S)-Norcoclaurine + H2O [EC 3.5.99.14]. Catalysed by (S)-norcoclaurine synthase (NCS, K13382).
2. (S)-Norcoclaurine <=> (S)-Coclaurine. Reaction R05123: S-Adenosyl-L-methionine + (S)-Norcoclaurine <=> S-Adenosyl-L-homocysteine + (S)-Coclaurine [EC 2.1.1.128]. Catalysed by (RS)-norcoclaurine 6-O-methyltransferase (K13383).
3. (S)-Coclaurine <=> (S)-N-Methylcoclaurine. Reaction R04692: S-Adenosyl-L-methionine + (S)-Coclaurine <=> S-Adenosyl-L-homocysteine + (S)-N-Methylcoclaurine + H+ [EC 2.1.1.115, 2.1.1.140]. Catalysed by (RS)-1-benzyl-1,2,3,4-tetrahydroisoquinoline N-methyltransferase (CNMT, K13384).
4. (S)-N-Methylcoclaurine <=> 3'-Hydroxy-N-methyl-(S)-coclaurine. Reaction R05732: (S)-N-Methylcoclaurine + [Reduced NADPH---hemoprotein reductase] + Oxygen <=> 3'-Hydroxy-N-methyl-(S)-coclaurine + [Oxidized NADPH---hemoprotein reductase] + H2O [EC 1.14.14.102]. Catalysed by N-methylcoclaurine 3'-monooxygenase (CYP80B1, K13385).
5. 3'-Hydroxy-N-methyl-(S)-coclaurine <=> (S)-Reticuline. Reaction R03832: S-Adenosyl-L-methionine + 3'-Hydroxy-N-methyl-(S)-coclaurine <=> S-Adenosyl-L-homocysteine + (S)-Reticuline + H+ [EC 2.1.1.116]. Catalysed by 3'-hydroxy-N-methyl-(S)-coclaurine 4'-O-methyltransferase (K13386).

Cremeomycin biosynthesis, aspartate/3,4-AHBA => cremeomycin (module M00951):
1. L-Aspartate <=> (2S)-2-Nitrobutanedioate. Reaction R12907: L-Aspartate + 3 NADPH + 3 H+ + 3 Oxygen <=> (2S)-2-Nitrobutanedioate + 3 NADP+ + 4 H2O [EC 1.14.13.248]. Catalysed by L-aspartate N-monooxygenase (nitrosuccinate-forming) (creE, K25562).
2. (2S)-2-Nitrobutanedioate <=> Nitrite. Reaction R12947: (2S)-2-Nitrobutanedioate <=> Fumarate + Nitrite [EC 4.3.99.5]. Catalysed by nitrosuccinate lyase (creD, K25597).
3. New starting compound: 3-Amino-4-hydroxybenzoate <=> 3-Amino-2,4-dihydroxybenzoate. Reaction R12912: 3-Amino-4-hydroxybenzoate + NADPH + H+ + Oxygen <=> 3-Amino-2,4-dihydroxybenzoate + NADP+ + H2O [EC 1.14.13.249]. Catalysed by 3-amino-4-hydroxybenzoate 2-monooxygenase (creL, ptmB3, K25563).
4. 3-Amino-2,4-dihydroxybenzoate <=> 3-Amino-2-hydroxy-4-methoxybenzoate. Reaction R12928: S-Adenosyl-L-methionine + 3-Amino-2,4-dihydroxybenzoate <=> S-Adenosyl-L-homocysteine + 3-Amino-2-hydroxy-4-methoxybenzoate [EC 2.1.1.380]. Catalysed by 3-amino-4-hydroxybenzoate 4-O-methyltransferase (creN, K25594).
5. Nitrite + 3-Amino-2-hydroxy-4-methoxybenzoate <=> Cremeomycin. Reaction R12943: ATP + 3-Amino-2-hydroxy-4-methoxybenzoate + Nitrite <=> AMP + Diphosphate + Cremeomycin + H2O [EC 6.7.1.1]. Catalysed by 3-amino-2-hydroxy-4-methoxybenzoate diazotase (creM, K25598).

Pterocarpan biosynthesis, daidzein => medicarpin (module M00942):
1. Daidzein <=> Formononetin. Reaction R06564: Daidzein + S-Adenosyl-L-methionine <=> Formononetin + S-Adenosyl-L-homocysteine [EC 2.1.1.46, 2.1.1.212]. Catalysed by 2,7,4'-trihydroxyisoflavanone 4'-O-methyltransferase / isoflavone 4'-O-methyltransferase (HI4OMT, K13259).
2. Formononetin <=> 2'-Hydroxyformononetin. Reaction R06560: Formononetin + [Reduced NADPH---hemoprotein reductase] + Oxygen <=> 2'-Hydroxyformononetin + [Oxidized NADPH---hemoprotein reductase] + H2O [EC 1.14.14.89, 1.14.14.90]. Catalysed by isoflavone/4'-methoxyisoflavone 2'-hydroxylase (CYP81E, K13260).
3. 2'-Hydroxyformononetin <=> (-)-Vestitone. Reaction R06562: 2'-Hydroxyformononetin + NADPH + H+ <=> (-)-Vestitone + NADP+ [EC 1.3.1.45]. Catalysed by 2'-hydroxyisoflavone reductase (IFR, K05281).
4. (-)-Vestitone <=> 7,2'-Dihydroxy-4'-methoxy-isoflavanol. Reaction R07737: (-)-Vestitone + NADPH + H+ <=> 7,2'-Dihydroxy-4'-methoxy-isoflavanol + NADP+ [EC 1.1.1.348]. Catalysed by vestitone reductase (VR, K13265).
5. 7,2'-Dihydroxy-4'-methoxy-isoflavanol <=> Medicarpin. Reaction R07738: 7,2'-Dihydroxy-4'-methoxy-isoflavanol <=> Medicarpin + H2O [EC 4.2.1.139]. Catalysed by pterocarpan synthase (PTS, K25075).

Okenone biosynthesis, bacteria, lycopene => okenone (module M01043):
1. Reaction R05341: Lycopene <=> gamma-Carotene [EC 5.5.1.19]. Catalysed by lycopene beta-cyclase (lcyB, crtL1, K06443); lycopene cyclase CruA (cruA, K14605); lycopene cyclase CruP (cruP, K14606); 15-cis-phytoene synthase / lycopene beta-cyclase (AL2, K17841); lycopene beta-cyclase (crtY, K22502).
2. gamma-Carotene <=> 1'-Hydroxy-gamma-carotene. Reaction R07516: gamma-Carotene + H2O <=> 1'-Hydroxy-gamma-carotene [EC 4.2.1.131]. Catalysed by carotenoid 1,2-hydratase (crtC, K09844).
3. Reaction R12752: 1'-Hydroxy-gamma-carotene <=> 1'-Hydroxy-1',2'-dihydro-beta,psi-caroten-4'-one. Catalysed by 1'-hydroxy-gamma-carotene C-4' ketolase (cruO, K25073).
4. 1'-Hydroxy-1',2'-dihydro-beta,psi-caroten-4'-one <=> Thiothece-474. Reaction R12753: 1'-Hydroxy-1',2'-dihydro-beta,psi-caroten-4'-one + S-Adenosyl-L-methionine <=> Thiothece-474 + S-Adenosyl-L-homocysteine [EC 2.1.1.210]. Catalysed by demethylspheroidene O-methyltransferase (crtF, K09846).
5. Thiothece-474 <=> Okenone. Reaction R07849: Thiothece-474 + 2 Acceptor <=> Okenone + 2 Reduced acceptor [EC 1.3.99.40]. Catalysed by carotenoid chi-ring synthase (crtU, K25074).

Abscisic acid biosynthesis, plants, 9'-cis-neoxanthin/9-cis-violaxanthin => abscisic acid (module M00372):
1. 9'-cis-Neoxanthin <=> Xanthoxin. Reaction R06952: 9'-cis-Neoxanthin + Oxygen <=> Xanthoxin + C25-Allenic-apo-aldehyde [EC 1.13.11.51]. Catalysed by 9-cis-epoxycarotenoid dioxygenase (NCED, K09840).
2. New starting compound: 9-cis-Violaxanthin <=> Xanthoxin. Reaction R06953: 9-cis-Violaxanthin + Oxygen <=> Xanthoxin + C25-Epoxy-apo-aldehyde [EC 1.13.11.51]. Catalysed by 9-cis-epoxycarotenoid dioxygenase (NCED, K09840).
3. Xanthoxin <=> Abscisic aldehyde. Reaction R06954: Xanthoxin + NAD+ <=> Abscisic aldehyde + NADH + H+ [EC 1.1.1.288]. Catalysed by xanthoxin dehydrogenase (ABA2, K09841).
4. Abscisic aldehyde <=> Abscisate. Reaction R06957: Abscisic aldehyde + H2O + Oxygen <=> Abscisate + Hydrogen peroxide [EC 1.2.3.14]. Catalysed by abscisic-aldehyde oxidase (AAO3, K09842).

Neocarzinostatin naphthoate moiety biosynthesis, malonyl-CoA => 2-hydroxy-5-methyl-1-naphthoate => 2-hydroxy-7-methoxy-5-methyl-1-naphthoyl-CoA (module M00830):
1. Malonyl-CoA <=> 2-Hydroxy-5-methyl-1-naphthoate. Reaction R11125: Acetyl-CoA + 5 Malonyl-CoA + 2 NADPH + 2 H+ <=> 2-Hydroxy-5-methyl-1-naphthoate + 6 CoA + 5 CO2 + 3 H2O + 2 NADP+ [EC 2.3.1.237]. Catalysed by neocarzinostatin naphthoate synthase (ncsB, K20422).
2. 2-Hydroxy-5-methyl-1-naphthoate <=> 2,7-Dihydroxy-5-methyl-1-naphthoate. Reaction R10796: 2-Hydroxy-5-methyl-1-naphthoate + 2 Reduced ferredoxin + 2 H+ + Oxygen <=> 2,7-Dihydroxy-5-methyl-1-naphthoate + 2 Oxidized ferredoxin + H2O [EC 1.14.15.31]. Catalysed by 2-hydroxy-5-methyl-1-naphthoate 7-hydroxylase (ncsB3, K20420).
3. 2,7-Dihydroxy-5-methyl-1-naphthoate <=> 2-Hydroxy-7-methoxy-5-methyl-1-naphthoate. Reaction R10963: S-Adenosyl-L-methionine + 2,7-Dihydroxy-5-methyl-1-naphthoate <=> S-Adenosyl-L-homocysteine + 2-Hydroxy-7-methoxy-5-methyl-1-naphthoate [EC 2.1.1.303]. Catalysed by 2,7-dihydroxy-5-methyl-1-naphthoate 7-O-methyltransferase (ncsB1, K20421).
4. 2-Hydroxy-7-methoxy-5-methyl-1-naphthoate <=> 2-Hydroxy-7-methoxy-5-methyl-1-naphthoyl-CoA. Reaction R10771: ATP + 2-Hydroxy-7-methoxy-5-methyl-1-naphthoate + CoA <=> AMP + Diphosphate + 2-Hydroxy-7-methoxy-5-methyl-1-naphthoyl-CoA [EC 6.2.1.43]. Catalysed by 2-hydroxy-7-methoxy-5-methyl-1-naphthoate---CoA ligase (ncsB2, K20423).

C-1027 beta-amino acid moiety biosynthesis, tyrosine => 3-chloro-4,5-dihydroxy-beta-phenylalanyl-PCP (module M00827):
1. Reaction R11366: L-Tyrosine <=> (S)-beta-Tyrosine [EC 5.4.3.6]. Catalysed by MIO-dependent L-tyrosine 2,3-aminomutase (sgcC4, mdpC4, K21181).
2. (S)-beta-Tyrosine <=> (S)-beta-Tyrosyl-[pcp]. Reaction R11367: ATP + (S)-beta-Tyrosine + Peptidyl-carrier protein <=> AMP + Diphosphate + (S)-beta-Tyrosyl-[pcp] [EC 6.2.1.-]. Catalysed by (S)-beta-tyrosine adenylation enzyme (sgcC1, mdpC1, K21182).
3. (S)-beta-Tyrosyl-[pcp] <=> (S)-3-Chloro-beta-tyrosyl-[pcp]. Reaction R11368: (S)-beta-Tyrosyl-[pcp] + FADH2 + Cl- + Oxygen + H+ <=> (S)-3-Chloro-beta-tyrosyl-[pcp] + FAD + 2 H2O [EC 1.14.19.-]. Catalysed by FAD-dependent halogenase (cepH, sgcC3, K16431); flavin reductase (sgcE6, mdpE6, K21185).
4. (S)-3-Chloro-beta-tyrosyl-[pcp] <=> (S)-3-Chloro-4,5-dihydroxy-beta-phenylalanyl-[pcp]. Reaction R10731: (S)-3-Chloro-beta-tyrosyl-[pcp] + FADH2 + Oxygen <=> (S)-3-Chloro-4,5-dihydroxy-beta-phenylalanyl-[pcp] + FAD + H2O [EC 1.14.14.15]. Catalysed by two-component FAD-dependent monooxygenase (sgcC, mdpC, K21184).

Kedarcidin 2-hydroxynaphthoate moiety biosynthesis, malonyl-CoA => 3,6,8-trihydroxy-2-naphthoate => 3-hydroxy-7,8-dimethoxy-6-isopropoxy-2-naphthoyl-CoA (module M00831):
1. 3,6,8-Trihydroxy-2-naphthoate <=> 3,6,7,8-Tetrahydroxy-2-naphthoate. Reaction R11387: 3,6,8-Trihydroxy-2-naphthoate + Reduced acceptor + Oxygen <=> 3,6,7,8-Tetrahydroxy-2-naphthoate + Acceptor + H2O [EC 1.14.-.-]. Catalysed by cytochrome P450 monooxygenase (kedN3, K21222).
2. Reaction R11388: 3,6,7,8-Tetrahydroxy-2-naphthoate <=> 3-Hydroxy-6,7,8-trimethoxy-2-naphthoate [EC 2.1.1.-]. Catalysed by O-methyltransferase (kedN1, K21223).
3. Reaction R11389: 3-Hydroxy-6,7,8-trimethoxy-2-naphthoate <=> 3-Hydroxy-7,8-dimethoxy-6-isopropoxy-2-naphthoate. Catalysed by radical SAM C-methyltransferase (kedN5, K21224).
4. 3-Hydroxy-7,8-dimethoxy-6-isopropoxy-2-naphthoate <=> 3-Hydroxy-7,8-dimethoxy-6-isopropoxy-2-naphthoyl-CoA. Reaction R11390: 3-Hydroxy-7,8-dimethoxy-6-isopropoxy-2-naphthoate + CoA <=> 3-Hydroxy-7,8-dimethoxy-6-isopropoxy-2-naphthoyl-CoA. Catalysed by acyl-CoA synthetase (kedN2, K21225).

Pyrrolnitrin biosynthesis, tryptophan => pyrrolnitrin (module M00790):
1. L-Tryptophan <=> 7-Chloro-L-tryptophan. Reaction R09570 (prnA), as in step 1 of module M00789.
2. 7-Chloro-L-tryptophan <=> Monodechloroaminopyrrolnitrin. Reaction R11105: 7-Chloro-L-tryptophan + Oxygen <=> Monodechloroaminopyrrolnitrin + CO2 + 2 H2O. Catalysed by monodechloroaminopyrrolnitrin synthase (prnB, K19981).
3. Monodechloroaminopyrrolnitrin <=> Aminopyrrolnitrin. Reaction R11106: Monodechloroaminopyrrolnitrin + FADH2 + Cl- + Oxygen + H+ <=> Aminopyrrolnitrin + FAD + 2 H2O [EC 1.14.19.-]. Catalysed by tetracycline 7-halogenase / FADH2 O2-dependent halogenase (ctcP, cts4, K14257).
4. Aminopyrrolnitrin <=> Pyrrolnitrin. Reaction R11107: Aminopyrrolnitrin + 2 NADPH + 2 Oxygen + 2 H+ <=> Pyrrolnitrin + 2 NADP+ + 2 H2O [EC 1.14.13.-]. Catalysed by aminopyrrolnitrin oxygenase (prnD, K19982).

dTDP-D-desosamine biosynthesis (module M00797):
1. dTDP-4-oxo-6-deoxy-D-glucose <=> dTDP-4-amino-4,6-dideoxy-D-glucose. Reaction R02773: dTDP-4-amino-4,6-dideoxy-D-glucose + 2-Oxoglutarate <=> dTDP-4-oxo-6-deoxy-D-glucose + L-Glutamate [EC 2.6.1.33]. Catalysed by dTDP-4-amino-4,6-dideoxy-D-glucose transaminase (desI, eryCIV, K13308); dTDP-4-amino-4,6-dideoxy-D-glucose transaminase (acbV, K20428); dTDP-4-amino-4,6-dideoxy-D-glucose/dTDP-4-amino-2,4-dideoxy-beta-L-xylose transaminase (calS13, atmS13, K21328).
2. dTDP-4-amino-4,6-dideoxy-D-glucose <=> dTDP-3-oxo-4,6-dideoxy-D-glucose. Reaction R08583: dTDP-4-amino-4,6-dideoxy-D-glucose + S-Adenosyl-L-methionine + Reduced acceptor <=> dTDP-3-oxo-4,6-dideoxy-D-glucose + Ammonia + L-Methionine + 5'-Deoxyadenosine + Acceptor [EC 4.3.1.30]. Catalysed by dTDP-4-amino-4,6-dideoxy-D-glucose ammonia-lyase (desII, eryCV, K13309).
3. dTDP-3-oxo-4,6-dideoxy-D-glucose <=> dTDP-3-amino-3,4,6-trideoxy-D-glucose. Reaction R06426: dTDP-3-oxo-4,6-dideoxy-D-glucose + L-Glutamate <=> dTDP-3-amino-3,4,6-trideoxy-D-glucose + 2-Oxoglutarate [EC 2.6.1.106]. Catalysed by dTDP-3-amino-3,4,6-trideoxy-alpha-D-glucose transaminase (desV, eryCI, K13310); dTDP-3-amino-2,3,6-trideoxy-4-keto-D-glucose/dTDP-3-amino-3,4,6-trideoxy-alpha-D-glucose/dTDP-2,6-dideoxy-D-kanosamine transaminase (evaB, megDII, K16436).
4. dTDP-3-amino-3,4,6-trideoxy-D-glucose <=> dTDP-D-desosamine. Reaction R06427: dTDP-3-amino-3,4,6-trideoxy-D-glucose + 2 S-Adenosyl-L-methionine <=> dTDP-D-desosamine + 2 S-Adenosyl-L-homocysteine [EC 2.1.1.234]. Catalysed by dTDP-3-amino-3,4,6-trideoxy-alpha-D-glucopyranose N,N-dimethyltransferase (desVI, eryCVI, K13311); dTDP-3-amino-2,3,6-trideoxy-4-keto-D-glucose/dTDP-3-amino-3,4,6-trideoxy-alpha-D-glucopyranose N,N-dimethyltransferase (megDIII, K13326).

dTDP-L-olivose biosynthesis (module M00801):
1. dTDP-4-oxo-6-deoxy-D-glucose <=> dTDP-3,4-dioxo-2,6-dideoxy-D-glucose. Reaction R05518 (evaA), as in step 1 of module M00798.
2. dTDP-3,4-dioxo-2,6-dideoxy-D-glucose <=> dTDP-4-oxo-2,6-dideoxy-D-glucose. Reaction R05526 (spnN), as in step 2 of module M00802.
3. Reaction R08597: dTDP-4-oxo-2,6-dideoxy-D-glucose <=> dTDP-4-oxo-2,6-dideoxy-L-mannose [EC 5.1.3.-]. Catalysed by dTDP-4-oxo-2,6-dideoxy-D-glucose 3,5-epimerase (oleL, K19858).
4. dTDP-4-oxo-2,6-dideoxy-L-mannose <=> dTDP-L-olivose. Reaction R06434: dTDP-4-oxo-2,6-dideoxy-L-mannose + NADPH + H+ <=> dTDP-L-olivose + NADP+. Catalysed by 4-ketoreductase (oleU, K13319).

dTDP-D-angolosamine biosynthesis (module M00803):
1. dTDP-4-oxo-6-deoxy-D-glucose <=> dTDP-3,4-dioxo-2,6-dideoxy-D-glucose. Reaction R05518 (evaA), as in step 1 of module M00798.
2. Reaction R08927: dTDP-3,4-dioxo-2,6-dideoxy-D-glucose <=> dTDP-3-oxo-2,6-dideoxy-D-glucose. Catalysed by dTDP-4-keto-6-deoxyhexose reductase (ang14, K19859).
3. Reaction R08928: dTDP-3-oxo-2,6-dideoxy-D-glucose <=> dTDP-2,6-dideoxy-D-kanosamine. Catalysed by dTDP-3-amino-2,3,6-trideoxy-4-keto-D-glucose/dTDP-3-amino-3,4,6-trideoxy-alpha-D-glucose/dTDP-2,6-dideoxy-D-kanosamine transaminase (evaB, megDII, K16436).
4. Reaction R08929: dTDP-2,6-dideoxy-D-kanosamine <=> dTDP-D-angolosamine. Catalysed by N,N-dimethyltransferase (angMI, K13332).

dTDP-L-Rha biosynthesis, Glc-1P => dTDP-L-Rha (module M00793):
1. D-Glucose 1-phosphate <=> dTDP-glucose. Reaction R02328: dTTP + D-Glucose 1-phosphate <=> Diphosphate + dTDP-glucose [EC 2.7.7.24]. Catalysed by glucose-1-phosphate thymidylyltransferase (rfbA, rmlA, K00973); UDP-N-acetylglucosamine diphosphorylase / glucose-1-phosphate thymidylyltransferase / UDP-N-acetylgalactosamine diphosphorylase / glucosamine-1-phosphate N-acetyltransferase / galactosamine-1-phosphate N-acetyltransferase (K23144).
2. dTDP-glucose <=> dTDP-4-oxo-6-deoxy-D-glucose. Reaction R06513: dTDP-glucose <=> dTDP-4-oxo-6-deoxy-D-glucose + H2O [EC 4.2.1.46]. Catalysed by dTDP-glucose 4,6-dehydratase (rfbB, rmlB, K01710).
3. Reaction R06514: dTDP-4-oxo-6-deoxy-D-glucose <=> dTDP-4-dehydro-beta-L-rhamnose [EC 5.1.3.13]. Catalysed by dTDP-4-dehydrorhamnose 3,5-epimerase (rfbC, rmlC, K01790); dTDP-4-dehydrorhamnose 3,5-epimerase/reductase (rfbCD, rmlCD, K23987).
4. dTDP-4-dehydro-beta-L-rhamnose <=> dTDP-L-rhamnose. Reaction R02777: dTDP-L-rhamnose + NADP+ <=> dTDP-4-dehydro-beta-L-rhamnose + NADPH + H+ [EC 1.1.1.133]. Catalysed by dTDP-4-dehydrorhamnose reductase (rfbD, rmlD, K00067); dTDP-4-dehydrorhamnose 3,5-epimerase/reductase (rfbCD, rmlCD, K23987).

Chanoclavine aldehyde biosynthesis, tryptophan => chanoclavine-I aldehyde (module M00963):
1. L-Tryptophan <=> 4-(3-Methylbut-2-enyl)-L-tryptophan. Reaction R01657: Dimethylallyl diphosphate + L-Tryptophan <=> Diphosphate + 4-(3-Methylbut-2-enyl)-L-tryptophan [EC 2.5.1.34]. Catalysed by tryptophan 4-dimethylallyltransferase (FGAPT2, K14130).
2. 4-(3-Methylbut-2-enyl)-L-tryptophan <=> 4-Dimethylallyl-L-abrine. Reaction R10166: 4-(3-Methylbut-2-enyl)-L-tryptophan + S-Adenosyl-L-methionine <=> 4-Dimethylallyl-L-abrine + S-Adenosyl-L-homocysteine [EC 2.1.1.261]. Catalysed by 4-dimethylallyltryptophan N-methyltransferase (FGAMT, K18884).
3. Reaction R12104: 4-Dimethylallyl-L-abrine <=> Chanoclavine-I.
4. Chanoclavine-I <=> Chanoclavine-I aldehyde. Reaction R10128: Chanoclavine-I + NAD+ <=> Chanoclavine-I aldehyde + NADH + H+ [EC 1.1.1.332]. Catalysed by chanoclavine-I dehydrogenase (ChaDH, K17746).

Aerobactin biosynthesis, lysine => aerobactin (module M00918):
1. L-Lysine <=> N6-Hydroxy-L-lysine. Reaction R00448: L-Lysine + Oxygen + NADPH + H+ <=> N6-Hydroxy-L-lysine + NADP+ + H2O [EC 1.14.13.59]. Catalysed by lysine N6-hydroxylase (iucD, K03897).
2. N6-Hydroxy-L-lysine <=> N6-Acetyl-N6-hydroxy-L-lysine. Reaction R03168: Acetyl-CoA + N6-Hydroxy-L-lysine <=> CoA + N6-Acetyl-N6-hydroxy-L-lysine [EC 2.3.1.102]. Catalysed by acetyl CoA:N6-hydroxylysine acetyl transferase (iucB, K03896).
3. N6-Acetyl-N6-hydroxy-L-lysine + Citrate <=> N2-Citryl-N6-acetyl-N6-hydroxy-L-lysine. Reaction R10090: Citrate + N6-Acetyl-N6-hydroxy-L-lysine + ATP <=> N2-Citryl-N6-acetyl-N6-hydroxy-L-lysine + AMP + Diphosphate [EC 6.3.2.38]. Catalysed by N2-citryl-N6-acetyl-N6-hydroxylysine synthase (iucA, K03894).
4. N2-Citryl-N6-acetyl-N6-hydroxy-L-lysine <=> Aerobactin. Reaction R10091: N2-Citryl-N6-acetyl-N6-hydroxy-L-lysine + N6-Acetyl-N6-hydroxy-L-lysine + ATP <=> Aerobactin + AMP + Diphosphate [EC 6.3.2.39]. Catalysed by aerobactin synthase (iucC, K03895).

Melatonin biosynthesis, plants, tryptophan => serotonin => melatonin (module M00936):
1. L-Tryptophan <=> Tryptamine. Reaction R00685 (DDC, PSID), as in step 1 of module M00981.
2. Tryptamine <=> Serotonin. Reaction R12659: Tryptamine + [Reduced NADPH---hemoprotein reductase] + Oxygen <=> Serotonin + [Oxidized NADPH---hemoprotein reductase] + H2O [EC 1.14.14.186, 1.14.-.-]. Catalysed by tryptamine 5-hydroxylase (CYP71P1, K24541).
3. Serotonin <=> N-Acetylserotonin. Reaction R02911: Acetyl-CoA + Serotonin <=> CoA + N-Acetylserotonin [EC 2.3.1.87]. Catalysed by aralkylamine N-acetyltransferase (SNAT, K22450).
4. N-Acetylserotonin <=> Melatonin. Reaction R03130: S-Adenosyl-L-methionine + N-Acetylserotonin <=> S-Adenosyl-L-homocysteine + Melatonin [EC 2.1.1.4]. Catalysed by caffeic acid 3-O-methyltransferase / acetylserotonin O-methyltransferase / flavone 3'-O-methyltransferase (COMT, K13066); acetylserotonin O-methyltransferase, plant (ASMT, K22588).

Cyclooctatin biosynthesis, dimethylallyl-PP + isopentenyl-PP => cyclooctatin (module M00921):
1. Isopentenyl diphosphate <=> Geranylgeranyl diphosphate. Reaction R01658: Dimethylallyl diphosphate + Isopentenyl diphosphate <=> Diphosphate + Geranyl diphosphate [EC 2.5.1.1]. Catalysed by farnesyl diphosphate synthase (FDPS, K00787); farnesyl diphosphate synthase (ispA, K00795); geranylgeranyl diphosphate synthase, type III (GGPS1, K00804); geranylgeranyl diphosphate synthase, type I (idsA, K13787); geranylgeranyl diphosphate synthase, type II (GGPS, K13789); geranyl diphosphate synthase (GPS, K14066). Then: Reaction R02003: Geranyl diphosphate + Isopentenyl diphosphate <=> Diphosphate + trans,trans-Farnesyl diphosphate [EC 2.5.1.10]. Catalysed by farnesyl diphosphate synthase (FDPS, K00787); farnesyl diphosphate synthase (ispA, K00795); geranylgeranyl diphosphate synthase, type III (GGPS1, K00804); geranylgeranyl diphosphate synthase, type I (idsA, K13787); geranylgeranyl diphosphate synthase, type II (GGPS, K13789). Then: Reaction R02061: trans,trans-Farnesyl diphosphate + Isopentenyl diphosphate <=> Diphosphate + Geranylgeranyl diphosphate [EC 2.5.1.29]. Catalysed by geranylgeranyl diphosphate synthase, type III (GGPS1, K00804); geranylgeranyl diphosphate synthase, type I (idsA, K13787); geranylgeranyl diphosphate synthase, type II (GGPS, K13789).
2. Geranylgeranyl diphosphate <=> Cyclooctat-9-en-7-ol. Reaction R10763: Geranylgeranyl diphosphate + H2O <=> Cyclooctat-9-en-7-ol + Diphosphate [EC 4.2.3.146]. Catalysed by cyclooctat-9-en-7-ol synthase (cotB2, K18686).
3. Cyclooctat-9-en-7-ol <=> Cyclooctat-9-ene-5,7-diol. Reaction R12177: Cyclooctat-9-en-7-ol + Reduced acceptor + Oxygen <=> Cyclooctat-9-ene-5,7-diol + Acceptor + H2O [EC 1.14.99.61]. Catalysed by cyclooctat-9-en-7-ol 5-monooxygenase (cotB3, K22997).
4. Cyclooctat-9-ene-5,7-diol <=> Cyclooctatin. Reaction R12178: Cyclooctat-9-ene-5,7-diol + Reduced acceptor + Oxygen <=> Cyclooctatin + Acceptor + H2O [EC 1.14.99.62]. Catalysed by cyclooctatin synthase (cotB4, K22998).

Isoflavone biosynthesis, liquiritigenin/naringenin => daidzein/genistein (module M00941):
1. Liquiritigenin <=> 2,7,4'-Trihydroxyisoflavanone. Reaction R07777: Liquiritigenin + Oxygen + [Reduced NADPH---hemoprotein reductase] <=> 2,7,4'-Trihydroxyisoflavanone + H2O + [Oxidized NADPH---hemoprotein reductase] [EC 1.14.14.87]. Catalysed by 2-hydroxyisoflavanone synthase (CYP93C, K13257).
2. 2,7,4'-Trihydroxyisoflavanone <=> Daidzein. Reaction R07317: 2,7,4'-Trihydroxyisoflavanone <=> Daidzein + H2O [EC 4.2.1.105]. Catalysed by 2-hydroxyisoflavanone dehydratase (HIDH, K13258).
3. New starting compound: Naringenin <=> 2-Hydroxy-2,3-dihydrogenistein. Reaction R07778: Naringenin + Oxygen + [Reduced NADPH---hemoprotein reductase] <=> 2-Hydroxy-2,3-dihydrogenistein + H2O + [Oxidized NADPH---hemoprotein reductase] [EC 1.14.14.87]. Catalysed by 2-hydroxyisoflavanone synthase (CYP93C, K13257).
